A mathematical model (Drosophila melanogaster)

Compartments: wholeCell (size 1) GO:0005623

Species
- CC: initial 0.5566; UniProt O61734 cyc; UniProt O61735 Clk
- CCPT: initial 0.4982; UniProt Q59E16 tim; UniProt P07663 per; UniProt O61734 cyc; UniProt O61735 Clk
- clkp: initial 0.003185
- perp: initial 0.003185
- clkm: initial 0.2583
- perm: initial 0.2395
- PT: initial 0.4014; UniProt Q59E16 tim; UniProt P07663 per
- vrip: initial 0.003185
- vrim: initial 0.2571
- VRI: initial 3.175; UniProt Q9VMS4
- pdpp: initial 0.003185
- pdpm: initial 0.3175
- PDP: initial 4.1953; UniProt Q9TW49
- CLK: initial 3.6628; UniProt O61735 Clk
- PER: initial 2.7527; UniProt P07663 per
- timp: initial 0.003185
- timm: initial 0.2395
- TIM: initial 2.7527; UniProt Q59E16 tim
- CYC: initial 1; fixed; UniProt O61734 cyc
- CCbindingPer: symbol prcper; initial 0.0431
- CCbindingvri: symbol prcv; initial 0.0585
- CCbindingpdp: symbol prcpdp; initial 0.08
- VRIbindingclkp: symbol prvc; initial 0.489
- PDPbindingclkp: symbol prpc; initial 0.426
- CCbindingtim: symbol prct; initial 0.043

Reactions
1. CC PT association: CC + PT => CCPT
   rate = wholeCell * CC * PT * bccpt
   GO:0046982
2. Degradation of CLK CYK dimer: CC => (nothing)
   rate = wholeCell * CC * dcc
   GO:0044257
3. Degradation of CC PT dimer: CCPT => (nothing)
   rate = wholeCell * CCPT * dccpt
   GO:0044257
4. Degradation of PER TIM dimer: PT => (nothing)
   rate = wholeCell * PT * dpt
   GO:0044257
5. Degradation of clk mRNA: clkm => (nothing)
   rate = wholeCell * clkm * dclkm
   GO:0006402
6. clkm translation: (nothing) => CLK
   modifier: clkm (raises the rate)
   rate = wholeCell * clkm * tlclk
   GO:0006412
7. Degradation of per mRNA: perm => (nothing)
   rate = wholeCell * perm * dperm
   GO:0006402
8. perm translation: (nothing) => PER
   modifier: perm (raises the rate)
   rate = wholeCell * perm * tlper
   GO:0006412
9. per transcription: (nothing) => perm
   modifiers: CCbindingPer (raises the rate), perp (raises the rate)
   rate = wholeCell * ((1 - (1 - prcper)^npt) * tcccperp + (1 - prcper)^npt * tcdvpmt) * perp
   GO:0006351
10. vri transcription: (nothing) => vrim
   modifiers: CCbindingvri (raises the rate), vrip (raises the rate)
   rate = wholeCell * ((1 - (1 - prcv)^nvri) * tcccvrip + (1 - prcv)^nvri * tcdvpmt) * vrip
   GO:0006351
11. Degradation of vri mRNA: vrim => (nothing)
   rate = wholeCell * vrim * dvrim
   GO:0006402
12. vrim translation: (nothing) => VRI
   modifier: vrim (raises the rate)
   rate = wholeCell * vrim * tlvri
   GO:0006412
13. VRI protein degradation: VRI => (nothing)
   rate = wholeCell * VRI * dvri
   GO:0044257
14. pdp transcription: (nothing) => pdpm
   modifiers: CCbindingpdp (raises the rate), pdpp (raises the rate)
   rate = wholeCell * ((1 - (1 - prcpdp)^npdp) * tcccpdpp + (1 - prcpdp)^npdp * tcdvpmt) * pdpp
   GO:0006351
15. Degradation of pdp mRNA: pdpm => (nothing)
   rate = wholeCell * pdpm * dpdpm
   GO:0006402
16. pdpm translation: (nothing) => PDP
   modifier: pdpm (raises the rate)
   rate = wholeCell * pdpm * tlpdp
   GO:0006412
17. PDP protein degradation: PDP => (nothing)
   rate = wholeCell * PDP * dpdp
   GO:0044257
18. clk transcription: (nothing) => clkm
   modifiers: VRIbindingclkp (lowers the rate), clkp (raises the rate), PDPbindingclkp (raises the rate)
   rate = wholeCell * (prvc * tcvriclkp + prpc * tcpdpclkp + (1 - prvc - prpc) * tcclkp) * clkp
   GO:0006351
19. CLK CYC association: CLK + CYC => CC
   rate = wholeCell * CLK * bcc * CYC
   GO:0046982
20. CLK protein degradation: CLK => (nothing)
   rate = wholeCell * CLK * dclk
   GO:0044257
21. CLK CYC dissociation: CC => CLK + CYC
   rate = wholeCell * CC * ubcc
   GO:0043624
22. PER TIM association: PER + TIM => PT
   rate = wholeCell * PER * TIM * bpt
   GO:0046982
23. PER TIM dissociation: PT => PER + TIM
   rate = wholeCell * PT * ubpt
   GO:0043624
24. PER protein degradation: PER => (nothing)
   rate = wholeCell * PER * dper
   GO:0044257
25. tim transcription: (nothing) => timm
   modifiers: CCbindingtim (raises the rate), timp (raises the rate)
   rate = wholeCell * ((1 - (1 - prct)^npt) * tccctimp + (1 - prct)^npt * tcdvpmt) * timp
   GO:0006351
26. Degradation of tim mRNA: timm => (nothing)
   rate = wholeCell * timm * dtimm
   GO:0006402
27. timm translation: (nothing) => TIM
   modifier: timm (raises the rate)
   rate = wholeCell * timm * tltim
   GO:0006412
28. TIM protein degradation: TIM => (nothing)
   rate = wholeCell * TIM * dtim
   GO:0044257
29. CC PT dimer dissociation: CCPT => CC + PT
   rate = wholeCell * CCPT * ubccpt
   GO:0046982
30. CC binding probability in per promoter: (nothing) => CCbindingPer
   modifier: CC (raises the rate)
   rate = wholeCell * (1 - prcper) * bccperp * CC
   GO:0006357
31. CC Unbinding probability in per promoter: CCbindingPer => (nothing)
   rate = wholeCell * prcper * ubccperp
   GO:0006357
32. CC Unbinding probability in vri promoter: CCbindingvri => (nothing)
   rate = wholeCell * ubccvrip * prcv
   GO:0006357
33. CC binding probability in vri promoter: (nothing) => CCbindingvri
   modifier: CC (raises the rate)
   rate = wholeCell * (1 - prcv) * bccvrip * CC
   GO:0006357
34. CC Unbinding probability in pdp1 promoter: CCbindingpdp => (nothing)
   rate = wholeCell * ubccpdpp * prcpdp
   GO:0006357
35. CC binding probability in pdp1 promoter: (nothing) => CCbindingpdp
   modifier: CC (raises the rate)
   rate = wholeCell * (1 - prcpdp) * bccpdpp * CC
   GO:0006357
36. VRI binding clk promoter: (nothing) => VRIbindingclkp
   modifiers: PDPbindingclkp, VRI
   rate = wholeCell * (1 - prvc - prpc) * bvriclkp * VRI
   GO:0030528
37. VRI unbinding clk promoter: VRIbindingclkp => (nothing)
   rate = wholeCell * prvc * ubvriclkp
   GO:0030528
38. PDP binding clk promoter: (nothing) => PDPbindingclkp
   modifiers: VRIbindingclkp, PDP
   rate = wholeCell * (1 - prvc - prpc) * bpdpclkp * PDP
   GO:0003700
39. PDP unbinding clk promoter: PDPbindingclkp => (nothing)
   rate = wholeCell * prpc * ubpdpclkp
   GO:0043433
40. CC binding probability in tim promoter: (nothing) => CCbindingtim
   modifier: CC (raises the rate)
   rate = wholeCell * (1 - prct) * bcctimp * CC
   GO:0006357
41. CC Unbinding probability in tim promoter: CCbindingtim => (nothing)
   rate = wholeCell * prct * ubcctimp
   GO:0006357

Parameters
dccpt = 15.06; bccperp = 0.069; ubccperp = 0.262; bccpt = 51; dperm = 0.053; tlper = 36; tcccperp = 11; tcdvpmt = 0.028; dvri = 1.226; tcclkp = 1.42; bcc = 2.349; dclk = 0.2
ubcc = 0.89; bpt = 1.1; ubpt = 2.93; dper = 0.62; tcccvrip = 16.86; tcccpdpp = 9.831; dvrim = 0.07; dpdpm = 0.06; ubccpt = 7.89; tlvri = 14.68; tlpdp = 1.87; bccvrip = 0.1
bccpdpp = 0.062; ubccvrip = 0.276; ubccpdpp = 0.145; tcpdpclkp = 125.54; dclkm = 0.643; bvriclkp = 1.858; bpdpclkp = 1.155; ubvriclkp = 1.043; ubpdpclkp = 0.952; tcvriclkp = 0.053; dpdp = 0.156; tlclk = 35
dcc = 0.184; dpt = 0.279; dtim = 0.62; dtimm = 0.053; tltim = 36; bcctimp = 0.069; ubcctimp = 0.262; tccctimp = 11; npt = 5; nvri = 4; npdp = 6

This is Xie2007_CircClock (BioModels BIOMD0000000160).

Organism: Drosophila melanogaster
Publication: PMID 17157878
Annotated as: KEGG dme04711, GO:0007623, GO:0045187

The model reproduces the oscillations for mRNA and protein species as depicted in Fig 3 of the plot. The model differs slightly from that given in the paper and this was made after a communication from the authors. The values of parameters tcvriclkp, tcdvpmt and dccpt are slightly different. Also, although it is not given in the paper, rate laws for reactions re20, re28, re35, re42, re43 and re45 are multiplied by a specie. Model was successfully tested on MathSBML